Candidate Homo sapiens genes, from OCR of the figure and alias matching: JAK2, IFNR, KRAS, EGF, PTEN
Candidate Mus musculus genes, from OCR of the figure and alias matching: Jak2, Kras, Egf, Pten

Caption: Proposed model for the three major mechanisms of PD-L1 activation. (1) The extrinsic mechanism: tumor-infiltrating lymphocytes (TIL) and NK cells produce IFN-γ. Then, IFN-γ signals through the interferon-gamma–JAK1/JAK2–STAT1/STAT2/STAT3–IRF1 axis, resulting in binding of the IRF1 transcription factor to the PD-L1 promoter (ISREs and GASS). (2) The intrinsic mechanism: (A) the PD-L1 protein is up-regulated through EGFR/RAS/MAPK pathway activation. Wild-type EGFR activates PD-L1 through the JAK2/STAT1 pathway, whereas mutant EGFR/RAS may induce stronger MAPK pathway activation and STAT3 pathways then activate promotor. Also MAPK signaling increases the stability of CD274 mRNA. (B) Functional loss of tumor-suppressive genes, such as PTEN, results in activation of PI3Kinase, then activation of the AKT pathway (3) 9p24.1 gene amplicon amplification. The PD-1 ligand genes, PD-L1 and PD-L2, are located on chromosome 9p24.1. A 9p copy gain has been described in Hodgkin’s lymphoma and primary mediastinal large B-cell lymphoma (MLBCL). The amplification region also included the Janus kinase 2 (JAK2) locus. This gene amplification is also described in carcinoma of the lung uterine cervical squamous cell carcinoma and triple-negative breast carcinoma. (Permission to modify the original figure (J. Pathol. 2019, 249, 52–64) was obtained from Dr. Jong.).
Paper: PD-1/PD-L1, MDSC Pathways, and Checkpoint Inhibitor Therapy in Ph(-) Myeloproliferative Neoplasm: A Review. Jen-Chin Wang, et al. Int J Mol Sci. 2022 May;23(10):5837. PMC9143160, F1
Pathway figure: PD-1/PD-L1, MDSC Pathways, and Checkpoint Inhibitor Therapy in Ph(-) Myeloproliferative Neoplasm: A Review
